Reaction: 1-(2-carboxylatophenylamino)-1-deoxy-D-ribulose 5-phosphate(3-) (CHEBI:58613) + hydron (CHEBI:15378) => carbon dioxide (CHEBI:16526) + water (CHEBI:15377) + (1S,2R)-1-C-(indol-3-yl)glycerol 3-phosphate(2-) (CHEBI:58866)

Mechanism proposal 1 (rating 3 of 3): Indoleglycerol phosphate synthase catalyzes the ring closure of an N-alkylated anthranilate to a 3-alkyl indole derivative. There is still considerable debate as to the exact roles of the residues involved in this mechanism, however the basics remain the same: The lone pair of the nitrogen atom in the substrate initiate the ring closure reaction with concomitant deprotonation of Lys110 Carbon dioxide is eliminated The dehydration reaction occurs, this is most likely initiated by Glu51 abstracting a proton from the nitrogen atom of the newly formed imidazole ring. Other suggestions have included Glu159 or Glu210 as the general base in this step. The eliminated hydroxyl group abstracts a proton from Lys53 The enzyme is returned to its ground protonation state. This likely occurs through bulk solvent.
Step 1. The nitrogen in the substrate initiates a double bond rearrangement which results in the cyclisation of the intermediate, and deprotonation of Lys110.
Step 2. The carboxylic acid group undergoes elimination from the substrate resulting indecarboxylation.
Step 3. Glu51 deprotonates the newly formed ring nitrogen, which in turn abstracts a proton from the adjacent CH2, eliminating water with concomitant deprotonation of Lys53.
Step 4. In this inferred return step, Lys53 accepts a proton (probably from bulk solvent) and Lys110 abstracts the proton from Glu51.
Chemical components: intramolecular nucleophilic addition, cyclisation, inferred reaction step, native state of enzyme regenerated, unimolecular elimination by the conjugate base, dehydration, decarboxylation, proton transfer, intramolecular elimination
References: (PMID:23214473); (PMID:12054868); (PMID:15452341); (PMID:23900843); (PMID:19364491); (PMID:24403092)

Catalytic residues:
- Glu51 (Glu51 in PDB 1igs chain A, CATH 3.20.20.70): electrostatic stabiliser, hydrogen bond acceptor, increase acidity, increase basicity, proton acceptor, proton donor
- Asn180 (Asn180 in PDB 1igs chain A, CATH 3.20.20.70): electrostatic stabiliser, hydrogen bond acceptor, hydrogen bond donor, increase acidity
- Glu210 (Glu210 in PDB 1igs chain A, CATH 3.20.20.70): electrostatic stabiliser
- Ser211 (Ser211 in PDB 1igs chain A, CATH 3.20.20.70): electrostatic stabiliser, hydrogen bond donor
- Lys53 (Lys53 in PDB 1igs chain A, CATH 3.20.20.70): electrostatic stabiliser, hydrogen bond donor, proton acceptor, proton donor
- Lys110 (Lys110 in PDB 1igs chain A, CATH 3.20.20.70): hydrogen bond acceptor, hydrogen bond donor, proton acceptor, proton donor
- Glu159 (Glu159 in PDB 1igs chain A, CATH 3.20.20.70): activator, hydrogen bond acceptor, increase nucleophilicity

The enzyme is indole-3-glycerol-phosphate synthase (EC 4.1.1.48), M-CSA entry 252. Reference protein: trpC (Q06121) of Saccharolobus solfataricus (strain ATCC 35092 / DSM 1617 / JCM 11322 / P2) (Sulfolobus solfataricus).
Indole-3-glycerol phosphate synthase (EC:4.1.1.48) (IGPS) catalyses the fourth step in the biosynthesis of tryptophan, the ring closure of 1-(2-carboxy-phenylamino)-1-deoxyribulose into indol-3-glycerol-phosphate. In some bacteria, IGPS is a single chain enzyme. In others, such as Escherichia coli, it is the N-terminal domain of a bifunctional enzyme that also catalyses N-(5'-phosphoribosyl)anthranilate isomerase (EC:5.3.1.24) (PRAI) activity. In fungi, IGPS is the central domain of a trifunctional enzyme that contains a PRAI C-terminal domain and a glutamine amidotransferase (EC:2.4.2) (GATase) N-terminal domain.
